Organism: Staphylococcus haemolyticus (strain JCSC1435)

Member: Probable quinol oxidase subunit 1, gene qoxB (SH1902), UniProt Q4L564, EC 1.10.3.-
  2 a quinol + O2 = 2 a quinone + 2 H2O [RHEA:55376]
  Cofactors: Cu cation, ferriheme a
  Location: Cell membrane; Multi-pass membrane protein
  Function: Catalyzes quinol oxidation with the concomitant reduction of oxygen to water.

Pathway: oxidative phosphorylation (energy metabolism) in Staphylococcus haemolyticus (strain JCSC1435).
